Olfr1079 (MGI:MGI:3030913)
Organism: Mus musculus
Type: Gene Ontology causal activity model

Annotated activities:
- Or8k32 acts causally upstream of or within sensory perception of smell [sequence alignment: PMID 14611657]
- Or8k32 acts causally upstream of or within G protein-coupled receptor signaling pathway [sequence alignment: PMID 14611657]
- Or8k32 has olfactory receptor activity [sequence alignment: PMID 14611657]
Other statements:
- Or8k32 (located in membrane) [sequence alignment: PMID 14611657]